Type: small molecule
Organism: Homo sapiens

Curated causal relations that act on it:
1. ACADM (Medium-chain specific acyl-CoA dehydrogenase, mitochondrial) up-regulates the quantity of [this small molecule] by chemical modification.
  Evidence (PMID 3035565; Homo sapiens): Medium-chain acyl-CoA dehydrogenase (MCAD; acyl-CoA: (acceptor) 2,3- oxidoreductase, EC 1.3.99.3) is one of three similar enzymes that catalyze the initial step of fatty acid beta-oxidation.
2. decanoyl-CoA (small molecule) up-regulates the quantity of [this small molecule] as its precursor.
  Evidence (PMID 3035565; Homo sapiens): Medium-chain acyl-CoA dehydrogenase (MCAD; acyl-CoA: (acceptor) 2,3- oxidoreductase, EC 1.3.99.3) is one of three similar enzymes that catalyze the initial step of fatty acid beta-oxidation.
3. ECHS1 (Enoyl-CoA hydratase, mitochondrial) down-regulates the quantity of [this small molecule] by chemical modification.
  Evidence (PMID 40804397; Homo sapiens): The ECHS1 (short-chain enoyl-CoA hydratase 1) gene is critical for mitochondrial fatty acid β-oxidation and branched-chain amino acid metabolism. In particular, enzymatic assays and molecular characterization from the late 20th to early 21st century confirmed that ECHS1 catalyzes the hydration of short-chain enoyl-CoA, a key step in mitochondrial β-oxidation, essential for metabolic stability.
4. MECR (Enoyl-[acyl-carrier-protein] reductase, mitochondrial) down-regulates the quantity of [this small molecule] by chemical modification.
  Evidence (PMID 18479707; Homo sapiens): The mitochondrial FAS II pathway includes a 2-enoyl thioester reductase (ETR1), also known as MECR. This enzyme (MECR/ETR1, EC 1.3.1.38) catalyzes in the fatty acid elongation cycle in the last step, which is the NADPH-dependent reduction of the Cα–Cβ double bond of the enoyl–ACP substrate molecule (Fig. 1).

Regulated entity: trans-dec-2-enoyl-CoA
Identifier: CHEBI:10723